Caption: An overview of the known mechanisms regulating noncanonical autophagy and CASM. Different stimuli converge to alter the ionic balance and pH of the target endolysosomal vesicle. LAP and LANDO depend on Vps34/Rubicon-mediated activation of NOX2 to induce ROS production, which consumes protons and raises pH. Multiple stimuli, including viroporins, ionophores, PFTs, lysosomotropic drugs, TRPML1 agonists, and STING agonists, all lead to alterations in luminal ion balances and pH independent of Rubicon and ROS. Endolysosomal pH perturbations are sensed through unknown mechanisms and lead to increased association of V0-V1 subunits of the V-ATPase complex. Increased V0-V1 association drives VAIL (V-ATPase–ATG16L1–induced LC3 lipidation) and the recruitment of the ATG16L1 complex through the C-terminal WD40 domain. The autophagy-related ubiquitin-like conjugation systems then target ATG8 proteins for lipidation to PE or PS on the endolysosomal membrane. Pathway inhibitors are in red text, and activators are in blue text. Figure generated using Biorender.com
Paper: Many roads lead to CASM: Diverse stimuli of noncanonical autophagy share a unifying molecular mechanism. Joanne Durgan, et al. Sci Adv. 2022 Oct;8(43):eabo1274. PMC9604613, F3
Pathway figure: Regulatory and unifying mechanisms of noncanonical autophagy activation
